Reaction: (5Z,7E,9E,14Z,17Z)-icosapentaenoate = (5Z,8Z,11Z,14Z,17Z)-eicosapentaenoate
Mass and charge balanced.
Compounds:
- (5Z,7E,9E,14Z,17Z)-icosapentaenoate (MNXM4185; chebi:60025), C20H29O2, charge -1, SMILES CC/C=C\C/C=C\CCC/C=C/C=C/C=C\CCCC(=O)[O-]
- (5Z,8Z,11Z,14Z,17Z)-eicosapentaenoate (MNXM727959; chebi:58562), C20H29O2, charge -1, SMILES CC/C=C\C/C=C\C/C=C\C/C=C\C/C=C\CCCC(=O)[O-]

The same reaction in each source database:
- KEGG: (5Z,8Z,11Z,14Z,17Z)-Icosapentaenoic acid <=> (5Z,7E,9E,14Z,17Z)-Icosapentaenoate
- MetaCyc: (5Z,8Z,11Z,14Z,17Z)-icosapentaenoate = (5Z,7E,9E,14Z,17Z)-icosa-5,7,9,14,17-pentaenoate
- Rhea: (5Z,8Z,11Z,14Z,17Z)-eicosapentaenoate = (5Z,7E,9E,14Z,17Z)-icosapentaenoate
- ModelSEED: Eicosapentaenoic acid = (5Z,7E,9E,14Z,17Z)-Eicosapentaenoate

Names: (5Z,8Z,11Z,14Z,17Z)-icosapentaenoate Delta8,11-Delta7,9-isomerase (trans-double-bond-forming); (5Z,8Z,11Z,14Z,17Z)-eicosapentaenoate delta8,11-delta7,9-isomerase; (5Z,8Z,11Z,14Z,17Z)-eicosapentaenoate delta8,11-delta7,8-isomerase (incorrect); (5Z,8Z,11Z,14Z,17Z)-eicosapentaenoate delta8,11-delta7,9-isomerase (trans-double-bond-forming); (5Z,8Z,11Z,14Z,17Z)-icosapentaenoate delta8,11-delta7,9-isomerase (trans-double-bond-forming); PFI; R06502; eicosapentaenoate cis-delta5,8,11,14,17-eicosapentaenoate cis-delta5-trans-delta7,9-cis-delta14,17 isomerase; polyenoic fatty acid isomerase
EC numbers: 5.3.3.13 (polyenoic fatty acid isomerase)
Source identifiers: KEGG R06502, MetaCyc 5.3.3.13-RXN, Rhea 14889, ModelSEED rxn04363
MetaNetX MNXR110307
